DSCAM interactions

Organism: Homo sapiens
Source: Reactome R-HSA-376172

DSCAM (Down syndrome cell adhesion molecule) is one of the members of the Ig superfamily CAMs with a domain architecture comprising 10 Ig domains, 6 fibronectin type III (FN) repeats, a single transmembrane and a C terminal cytoplasmic domain. DSCAM is implicated in Down syndrome (DS) due to the chromosomal location of the DSCAM gene, but no evidence supports a direct involvement of DSCAM with DS. It likely functions as a cell surface receptor mediating axon pathfinding. Besides these important implications, little is known about the physiological function or the molecular mechanism of DSCAM signal transduction in mammalian systems. A closely related DSCAM paralogue Down syndrome cell adhesion moleculelike protein 1 (DSCAML1) is present in humans. Both these proteins are involved in homophilic intercellular interactions.
References, PMID: 18585357, 10925149

Part of: Netrin-1 signaling

Steps (the source gives no order):

Reaction 1: DSCAM/DSCAML1 homodimerization
Reaction: 2 DSCAM, DSCAML1 → DSCAM/DSCAML1 homodimers
Location: plasma membrane
DSCAM and DSCAML1 proteins are involved in homophilic intercellular interactions and these recognition events may play a role in neural connectivity. Recent studies in mouse demonstrate that DSCAM is selectively expressed in subclasses of cells and suggest that it uses homophilic repulsion to simultaneously promote both self avoidance (an essential developmental mechanism that allows axonal and dendrite processes to uniformly cover their synaptic fields) and tiling (ensures that the receptive fields of neurons from the same class do not overlap with one another) (Fuerst et al. 2008).
Where:
  DSCAM, DSCAML1 = any of DSCAM, DSCAML1
  DSCAM/DSCAML1 homodimers = complex of 2 DSCAM, DSCAML1
References, PMID: 18216855, 10925149, 11453658, 18216854

Reaction 2: DSCAM binds Netrin-1
Reaction: DSCAM [plasma membrane] + NTN1 [extracellular region] → DSCAM:NTN1 [plasma membrane]
DSCAM binds netrin-1 and directs the turning of axons towards netrin-1 source independent of DCC or cooperatively depending on the cellular and developmental context. Signaling mechanisms activated by netrin-1 downstream of DSCAM involve phosphorylation of Fyn and PAK1.
Where:
  DSCAM:NTN1 = complex of DSCAM, NTN1
References, PMID: 18585357

Reaction 3: DSCAM binds DCC
Reaction: DCC + DSCAM → DSCAM:DCC
Location: plasma membrane
DSCAM and DCC (Deleted in Colorectal Carcinoma) form a receptor complex in commissural axons in the absence of netrin1. They associate through a transmembrane interaction.
The functional implication of this interaction is not known, but may allow DCC and DSCAM to contribute to other guidance pathways in a netrin1 independent fashion. It may serve as a way to hold DSCAM and DCC in a resting state, until netrin1 reaches a critical concentration at which both receptors are activated.
Where:
  DSCAM:DCC = complex of DCC, DSCAM
References, PMID: 18585357

Members (4): DCC, DSCAM, DSCAML1, NTN1